bifunctional 2-octaprenyl-6-methoxy-1,4-benzoquinone methylase and S-adenosylmethionine:2-DMK methyltransferase (Ubiquinone/menaquinone biosynthesis C-methyltransferase UbiE, ubiE, UniProt A6VDI6)

Organism: Pseudomonas paraeruginosa PA7
EC: 2.1.1.163; 2.1.1.201

Reactions catalysed
 2-methoxy-6-all trans-octaprenyl-2-methoxy-1,4-benzoquinol + S-Adenosylmethionine => S-Adenosylhomocysteine + Hydrogen Ion + 6-Methoxy-3-methyl-2-all-trans-octaprenyl-1,4-benzoquinol
 2-methoxy-6-all trans-octaprenyl-2-methoxy-1,4-benzoquinol + S-Adenosylmethionine => 2-Octaprenyl-3-methyl-6-methoxy-1,4-benzoquinol  + S-Adenosylhomocysteine + Hydrogen Ion

Function
Methyltransferase required for the conversion of demethylmenaquinol (DMKH2) to menaquinol (MKH2) and the conversion of 2-polyprenyl-6-methoxy-1,4-benzoquinol (DDMQH2) to 2-polyprenyl-3-methyl-6-methoxy-1,4-benzoquinol (DMQH2).